Mazaticol
KEGG drug group DG00857

Class
  Neuropsychiatric agent
  DG01491  Muscarinic cholinergic receptor antagonist
  DG01745  Anticholinergic antiparkinson agent
  DG01967  Antiparkinson agent

Members
  D08157  Mazaticol (INN)
  D03264  Mazaticol hydrochloride hydrate (JAN)

Comment
  ATC code: N04AA10
